# ligand
Organism: Homo sapiens
Source: scConnect, role

Members (294):
ADCYAP1, ADM, ADM2, AGRP, AGT, ALOX5AP, AMH, ANGPT1, ANGPT4, ANXA1, APELA, APLN, APP, AREG, ARF1, AVP, BDNF, BMP10, BMP2, BMP4, BMP5, BMP6, BMP7, BMP8A, BMP8B, BTC, BTLA, C3, C5, CALCA, CALCB, CAMP, CCK, CCL1, CCL11, CCL13, CCL14, CCL15, CCL16, CCL17, CCL18, CCL2, CCL20, CCL21, CCL22, CCL23, CCL24, CCL25, CCL26, CCL27
CCL28, CCL3, CCL4, CCL5, CCL7, CCL8, CD274, CD40LG, CD70, CHGB, CLUL1, CNTF, COPA, CORT, CRH, CSF1, CSF2, CSF3, CSHL1, CTF1, CX3CL1, CXCL1, CXCL10, CXCL11, CXCL12, CXCL13, CXCL16, CXCL17, CXCL2, CXCL3, CXCL5, CXCL6, CXCL8, CXCL9, EDA, EDN1, EDN2, EDN3, EGF, ENHO, EPGN, EPO, EREG, FASLG, FLRT3, FLT3LG, GAL, GALP, GAS6, GAST
GCG, GDF1, GDF10, GDF15, GDF2, GDF3, GDF7, GDF9, GH1, GH2, GHRH, GHRL, GIP, GNRH1, GNRH2, GPR15LG, GRP, GUCA1A, GUCA1B, GUCA2A, GUCA2B, HBEGF, HCRT, HEBP1, HGF, IAPP, IFNA10, IFNA14, IFNA16, IFNA17, IFNA2, IFNA21, IFNA4, IFNA5, IFNA6, IFNA7, IFNA8, IFNB1, IFNG, IFNK, IFNL1, IFNL2, IFNL3, IFNW1, IGF1, IGF2, IL10, IL11, IL13, IL15
IL17A, IL17B, IL17C, IL17F, IL18, IL19, IL1A, IL1B, IL1RN, IL2, IL20, IL21, IL22, IL24, IL25, IL3, IL31, IL33, IL34, IL36A, IL36B, IL36G, IL36RN, IL37, IL4, IL5, IL6, IL7, IL9, INHBA, INHBB, INS, INSL3, INSL5, KISS1, KITLG, KNG1, LEAP2, LEP, LIF, LTA, MADCAM1, MANSC1, MAPT, MLN, MSMB, MST1, MSTN, MT-RNR2, NCR3LG1
NDP, NGF, NMB, NMS, NMU, NPB, NPFF, NPPA, NPPB, NPPC, NPS, NPVF, NPW, NPY, NRG1, NRG2, NRG3, NRG4, NTF3, NTF4, NTS, OSM, OSTN, OXT, PCSK1N, PDGFC, PDYN, PENK, PMCH, PNOC, POMC, PPBP, PPY, PRL, PRLH, PROK1, PROK2, PROS1, PSAP, PTH2, PTHLH, PYY, QRFP, RARRES2, RLN1, RLN3, RPS19, RSPO1, RSPO2, RSPO3
RSPO4, SAA1, SCT, SELPLG, SPAG11B, SST, TAC1, TAC3, TAC4, TGFA, TGFB1, TGFB2, TGFB3, THPO, TNF, TNFSF10, TNFSF11, TNFSF12, TNFSF13, TNFSF13B, TNFSF14, TNFSF15, TNFSF18, TNFSF4, TNFSF8, TNFSF9, TRH, TSLP, UCN, UCN2, UCN3, UTS2, UTS2B, VEGFA, VEGFB, VEGFC, VEGFD, VIP, WNT3A, WNT4, WNT5A, XCL1, XCL2, YARS1